yyaO
Bacillus subtilis 168, DBTBS 4.1

Genes
Genes Synonyms Direction Genome position Function COG ID
yyaO
+ 4189406..4189645 COG1331O

Operon evidence: Northern blotting
Reference: BSORF

Promoters

No Data

Terminator

Terminator sequence Absolute position Position from stop codon Free energy [kcal/mol] Downstream of
TAAAACCTGTAATCCGTAACCACGCGGTAGCAGGTTTTTTTATTTGCTT
     >>>>>>>>>>>>      <<<<<<<<<<<
4189699..4189727
54..82
-13.8
yyaO
